# Fenoprofen
KEGG compound C06997

[Properties]
Formula: C15H14O3
Exact mass: 242.0943
Mol weight: 242.27

[Comment]
Same as: D02350

[Cross-references]
CAS: 31879-05-7
PubChem: 9210
ChEBI: 5004
NIKKAJI: J252.831B
